Type: synthetic organic

Targets:
cathepsin F [CTSF] (inhibitor, inhibition; pKi 7.7; human; PMID 22686657)
cathepsin S [CTSS] (inhibitor, inhibition; pKi 9.3; human; PMID 22686657)

Ligand: compound (R)-26 [PMID: 22686657]